Organism: Mus musculus
Source: miRTarBase
Content: experimentally tested microRNA to target interactions; genes are those of the organism named

Weak evidence from HITS-CLIP, PMID 21258322 (2):
- Clic5 (chloride intracellular channel 5)
- Loxl2 (lysyl oxidase-like 2)

microRNA: mmu-miR-1947-5p
